Metabolic pathway for PhIP activation and induced mutations
Mouse models for the study of colon carcinogenesis. Daniel W. Rosenberg, et al. Carcinogenesis. 2009 Feb;30(2):183-196. PMC2639048, F2
